Possible Homo sapiens genes, matched automatically to the figure's text: CD36, CXCR2, TNF, MYD88, TLR4, FYN, LYN, IRAK4, ZDHHC6, FASN
Possible Mus musculus genes, matched automatically to the figure's text: Cd36, Cxcr2, Tnf, Myd88, Fyn, Lyn, Irak4, fa, Zdhhc6, Fasn

Caption: Schematic examples of protein palmitoylation and metabolism, cancer, inflammation, neurodegeneration. a. In the model of non-alcoholic steatohepatitis (NASH), palmitate induces CD36 palmitoylation, and the enhanced palmitoylation promotes the CD36/Lyn/Fyn complex, impairs FA β-oxidation, causes lipid accumulation, increases inflammation and cytokines release. b. Transcriptional enhanced associate domain (TEAD) is autopalmitoylated and it could be affected by intracellular palmitate levels. Palmitoylation of TEAD is required for its association with YAP and the regulation of transcriptional output of Hippo signaling. c. The de novo synthesis of palmitate by FASN and CD36-mediated exogenous FA uptake are two important sources for MYD88palmitoylation, which is essential for IRAK4 recruitment, p38MAPK and p65 activation, TLR4/MYD88 pathway. d. Palmitate deposition in the hippocampus increases GluA1 palmitoylation through FoxO3a-mediated overexpression of zDHHC3, resulting in altered GluA1 localization and function, suppressed AMPAR response and impairment of cognitive function. Figures include data from references , , , .
Paper: Lipid-induced S-palmitoylation as a Vital Regulator of Cell Signaling and Disease Development. Mengyuan Qu, et al. Int J Biol Sci. 2021;17(15):4223-4237. PMC8579454, F3
Pathway figure: Lipid-induced S-palmitoylation as a Vital Regulator of Cell Signaling and Disease Development
